Reaction: GDP-L-fucose + V3Fuc-nLc6Cer <=> GDP + V3Fuc,III3Fuc-nLc6Cer
KEGG reaction R06221

## Equation
GDP-L-fucose + V3Fuc-nLc6Cer <=> GDP + V3Fuc,III3Fuc-nLc6Cer

## Pathways
* Glycosphingolipid biosynthesis - lacto and neolacto series (map00601)

## Enzymes
* 4-galactosyl-N-acetylglucosaminide 3-alpha-L-fucosyltransferase (EC 2.4.1.152)
* 3-galactosyl-N-acetylglucosaminide 4-alpha-L-fucosyltransferase (EC 2.4.1.65)
* (EC 2.4.1.-)

## Orthologs
* galactoside 3(4)-fucosyltransferase 3 (FUT3, K00716): human FUT3
* 4-galactosyl-N-acetylglucosaminide 3-alpha-L-fucosyltransferase (FUT9, K03663): human FUT9
* galactoside alpha-1,3-fucosyltransferase 4 (FUT4, K07632): human FUT4
* galactoside alpha-1,3-fucosyltransferase 5 (FUT5, K07633): human FUT5
* galactoside alpha-1,3-fucosyltransferase 6 (FUT6, K07634): human FUT6
